OptFlux repository model iCyh755: Penicillin and cephalosporin biosynthesis
Organism: an organism that the file does not name
1 reaction and 1 gene.
The model file names no subsystems; reactions are grouped by the subsystem or pathway that their identifiers have in BiGG, VMH, KEGG or MetaCyc, so a group may be only a fragment of its pathway.

reaction | equation | compartment | EC | gene rule | PMID
Penicillin hydrolase | H2O + Penam => H+ + Penicilloic acid | cytosol | 3.5.2.6 | Cyan8802_1634 | -